Organism: Homo sapiens

Steps:

Reaction 1: Binding
CD28 dimer {form 2} [plasma membrane (integral to plasma membrane)] + CD80/CD86 [extracellular region] => CD28:CD80/CD86 [plasma membrane]
Where:
  CD28 dimer {form 2} = complex of CD28, CD28
  CD28: any of CD28
  CD80/CD86: any of CD86, CD80
  CD28:CD80/CD86 = complex of CD80/CD86, CD28 dimer {form 2}
Evidence (PubMed): 14647476, 17098202

Members (3): CD28, CD80, CD86

Name of the pathway: CD28 signaling ( CD4 T cell receptor signaling )
INOH (Pathway Commons 12) MI0019350

Evidence (PubMed): 8576157, 14647476, 11094261